An enzyme class
Reactions measured:
- H2O + cis-4-Carboxymethylenebut-2-en-4-olide <-> 2-Maleylacetate
- H2O + Protoanemonin <-> cis-Acetylacrylate
- H2O + cis-2-Chloro-4-carboxymethylenebut-2-en-1,4-olide <-> 2-Chloromaleylacetate
- H2O + 2,5-Dichloro-carboxymethylenebut-2-en-4-olide <-> 2,5-Dichloro-4-oxohex-2-enedioate
- H2O + trans-4-Carboxymethylenebut-2-en-4-olide <-> 2-Maleylacetate
- H2O + 4-Fluoromuconolactone <-> 2-Maleylacetate + HF
- H2O + trans-4-Carboxymethylenebut-2-en-4-olide <-> HCl + 2-Maleylacetate

EC 3.1.1.45, carboxymethylenebutenolidase (SABIO-RK enzyme)
Other names: 4-carboxymethylenebut-2-en-4-olide lactonohydrolase; maleylacetate enol-lactonase; dienelactone hydrolase; carboxymethylene butenolide hydrolase
Class: Hydrolases > Acting on ester bonds > Carboxylic ester hydrolases